OTX2 (orthodenticle homeobox 2)
Homo sapiens, OmniPath curated transcription factor targets

Targets, with the resources that list them (12):
- AURKA (aurora kinase A): CollecTRI, DoRothEA, TRRUST; PMID 21047732
- BEST1 (bestrophin 1): CollecTRI, DoRothEA, ExTRI, NTNU.Curated, SIGNOR, TRRUST; PMID 18849347, 20530484
- CCNG2 (cyclin G2): CollecTRI, DoRothEA, TRRUST; PMID 21047732
- CDC25C (cell division cycle 25C): CollecTRI, DoRothEA, TRRUST; PMID 21047732
- DCT (dopachrome tautomerase): CollecTRI, DoRothEA, ExTRI, GOA, TRRUST; PMID 12559959
- HESX1 (HESX homeobox 1): CollecTRI, DoRothEA, ExTRI, TRRUST; PMID 18628516, 18728160
- IGF1 (insulin like growth factor 1): CollecTRI, DoRothEA, TRRUST; PMID 21047732
- IL6 (interleukin 6): CollecTRI, DoRothEA, TRRUST; PMID 21047732
- PAX6 (paired box 6): CollecTRI, DoRothEA, ExTRI, TRRUST; PMID 15110720, 22085933
- POU1F1 (POU class 1 homeobox 1): CollecTRI, DoRothEA, TRRUST; PMID 18628516
- RBP3 (retinol binding protein 3): CollecTRI, DoRothEA, DoRothEA-A, HTRI, HTRIdb, SIGNOR, TRRUST; PMID 10354480, 10372988, 18628516
- TYR (tyrosinase): CollecTRI, DoRothEA, ExTRI, TRRUST; PMID 12663655, 22259223
